MNXR197172: reaction in the MetaNetX namespace

Reaction: 4-hydroxy-5-methyl-3-furanone (MNXM1370623) + acetaldehyde (MNXM75) = (2E)-2-ethylidene-4-hydroxy-5-methylfuran-3(2H)-one (MNXM9403) + H2O (WATER)
Mass and charge balanced.
Compounds:
- 4-hydroxy-5-methyl-3-furanone (MNXM1370623; chebi:74456), C5H6O3, charge 0, SMILES CC1=C(O)C(=O)CO1
- acetaldehyde (MNXM75; chebi:15343), C2H4O, charge 0, SMILES CC=O
- (2E)-2-ethylidene-4-hydroxy-5-methylfuran-3(2H)-one (MNXM9403; chebi:137994), C7H8O3, charge 0, SMILES C/C=C1/OC(C)=C(O)C1=O
- H2O (WATER; mnx:WATER), H2O, charge 0, SMILES [H]O[H]

The same reaction in each source database:
- MetaCyc RXN-9560: norfuraneol + acetaldehyde => (2E)-2-ethylidene-4-hydroxy-5-methyl-3(2H)-furanone + H2O
